Organism: Burkholderia thailandensis (strain ATCC 700388 / DSM 13276 / CCUG 48851 / CIP 106301 / E264)

Member: Phosphatidylglycerol--prolipoprotein diacylglyceryl transferase, gene lgt (BTH_I0829), UniProt Q2T0B4, EC 2.5.1.145
  L-cysteinyl-[prolipoprotein] + a 1,2-diacyl-sn-glycero-3-phospho-(1'-sn-glycerol) = an S-1,2-diacyl-sn-glyceryl-L-cysteinyl-[prolipoprotein] + sn-glycerol 1-phosphate + H(+) [RHEA:56712]
  Location: Cell inner membrane; Multi-pass membrane protein
  Function: Catalyzes the transfer of the diacylglyceryl group from phosphatidylglycerol to the sulfhydryl group of the N-terminal cysteine of a prolipoprotein, the first step in the formation of mature lipoproteins.
  Evidence for the pathway: by sequence model

Pathway: lipoprotein biosynthesis (diacylglyceryl transfer) (protein modification) in Burkholderia thailandensis (strain ATCC 700388 / DSM 13276 / CCUG 48851 / CIP 106301 / E264).
